Pathway figure: Impact of heterologous 2,3-BDO metabolic pathway engineering and oxygen levels on native central carbon metabolism in Z
Paper: Metabolic engineering of Zymomonas mobilis for 2,3-butanediol production from lignocellulosic biomass sugars. Shihui Yang, et al. Biotechnol Biofuels. 2016;9(1):189. PMC5010730, Fig. 6

Caption: Impact of heterologous 2,3-BDO metabolic pathway engineering and oxygen levels on native central carbon metabolism in Z. mobilis. This figure shows native central carbon metabolism in Z. mobilis which includes ED (Entner–Doudoroff), PPP (pentose phosphate pathway), and fermentation pathways leading to the production of ethanol and other minor metabolites of glycerol, lactate, and acetate from carbon source of glucose and xylose. The heterologous 2,3-BDO biosynthesis pathway was integrated into Z. mobilis metabolic pathway, which contains three enzymes of acetolactate synthase (Als), acetolactate decarboxylase (AldC), and butanediol dehydrogenase (Bdh) for 2,3-BDO biosynthesis from pyruvate. Depending on the source of Bdh enzyme from different microorganisms, three 2,3-BOD stereoisomers of R,R-2,3-BDO, S,S-2,3-BDO, and meso-2,3-BDO could be produced. Reactions involved in redox cofactor (NADH/NAD+) regeneration were shown as well as the respiration chain enzymes and electron transfer in Z. mobilis. The interactions among these pathways can help understand the impact of host carbon and energetic metabolism as well as oxygen levels on heterologous 2,3-BDO metabolic pathway engineering in Z. mobilis
